# GRK7

Organism: Bos taurus
Source: iPTMnet
Note: the organism is that of the substrates

Substrates (phosphorylation sites) (1):
- RHO (rhodopsin): S343 (UniProt); PMID 1396673
